Ischemia-reperfusion stimulates multiple catabolic/autophagic cell signaling pathways during total knee arthroplasty (TKA)
MAFbx, MuRF1, and the stress-activated protein kinases are upregulated in muscle cells during total knee arthroplasty. Ashley N. Bailey, et al. Am J Physiol Regul Integr Comp Physiol. 2012 Aug 15;303(4):R376-R386. PMC3423996, F8

Ischemia-reperfusion stimulates multiple catabolic/autophagic cell signaling pathways during total knee arthroplasty (TKA). A schematic diagram of proteins regulating signaling pathways controlling cap-dependent mRNA translation initiation () and autophagy/lysosomal and ubiquitin-proteasomal protein degradation. Ischemia-reperfusion inhibits cap-dependent translation initiation via dephosphorylation of Akt leading to inhibition of the Akt-mTOR pathway and the availability of 4E-BP1 to bind to and inhibit eIF4E association with eIF4G to form an active mRNA cap-binding complex (eIF4F). Dephosphorylation of Akt leads to the dephosphorylation and nuclear translocation of FoxO3a, leading to increased transcription of MAFbx, MuRF1, and Bnip3 and subsequent activation of ubiquitin-proteasomal and autophagic/lysosomal protein degradation pathways. Cell stress signaling increases the expression of SAPK/JNK and p38α/β MAPKs, contributing to the nuclear translocation of FoxO3a and protein degradation.
